Reaction: 2 H+ + 2 NADPH + Pelargonidin <-> 2 NADP+ + (-)-Epiafzelechin (SABIO-RK)
MetaNetX Reaction: MNXR132743